MNXR176569: RXN-13033.c

Reaction: ALGINATE = Oligosaccharide-With-4-deoxy-D-gluc + H2O
Not balanced or not checked.
EC numbers: 4.2.2.3 (mannuronate-specific alginate lyase)

The same reaction in each source database:
- ModelSEED rxn23332 (RXN-13033.c): 2 H+ + ALGINATE = H2O + Oligosaccharide-With-4-deoxy-D-gluc
